Organism: Bos taurus
Type: enzyme
EC: 1.14.11.-
General function: Involved in histone demethylase activity (H3-R2 specific)
Specific function: Dioxygenase that can both act as a histone arginine demethylase and a lysyl-hydroxylase. Acts as a lysyl-hydroxylase that catalyzes 5-hydroxylation on specific lysine residues of target proteins such as U2AF2/U2AF65 and LUC7L2. Acts as a regulator of RNA splicing by mediating 5-hydroxylation of U2AF2/U2AF65, affecting the pre-mRNA splicing activity of U2AF2/U2AF65. In addition to peptidyl-lysine 5-dioxygenase activity, may act as an RNA hydroxylase, as suggested by its ability to bind single strand RNA. Also acts as an arginine demethylase which demethylates histone H3 at 'Arg-2' (H3R2me) and histone H4 at 'Arg-3' (H4R3me), thereby playing a role in histone code. However, histone arginine demethylation may not constitute the primary activity in vivo. Has no histone lysine demethylase activity. Required for differentiation of multiple organs during embryogenesis. Acts as a key regulator of hematopoietic differentiation: required for angiogenic sprouting by regulating the pre-mRNA splicing activity of U2AF2/U2AF65. Seems to be necessary for the regulation of macrophage cytokine responses (By similarity).

Associated metabolites
Iron

Protein: Bifunctional arginine demethylase and lysyl-hydroxylase JMJD6 (gene JMJD6, UniProt Q58DS6, BMDBP00686)